Cysteine and methionine metabolism in Cereibacter sphaeroides
Subsystem of Imam2011_RhodobacterSphaeroides_MetabolicNetwork (BioModels MODEL1106220000), a genome-scale metabolic model of Cereibacter sphaeroides. It holds 18 reactions and 17 genes.

- S-Adenosyl-L-homocysteine + H2O <=> Adenosine + L-Homocysteine in the cytosol. S-adenosyl-L-homocysteine hydrolase, encoded by RSP_1514.
- 5-Methyltetrahydrofolate + L-Homocysteine <=> Tetrahydrofolate + L-Methionine + H in the cytosol. methionine synthase I, encoded by RSP_2124 or RSP_3346 or RSP_3347 or RSP_2768.
- ATP + L-Methionine + H2O => Orthophosphate + Diphosphate + S-Adenosyl-L-methionine + H in the cytosol. S-adenosylmethionine synthetase, encoded by RSP_3595.
- L-Methionine + H2O => Methanethiol + 2-Oxobutanoate + NH3 in the cytosol. O-succinylhomoserine sulfhydrylase, encoded by RSP_1851.
- O-Succinyl-L-homoserine + Hydrogensulfide <=> L-Homocysteine + Succinate + H in the cytosol. cystathionine gamma-synthase, encoded by RSP_2917 or RSP_1851.
- O-Succinyl-L-homoserine + L-Cysteine <=> L-Cystathionine + Succinate + H in the cytosol. cystathionine gamma-synthase, encoded by RSP_2917.
- L-Cystathionine + H2O => 2-Oxobutanoate + L-Cysteine + NH3 in the cytosol. cystathionine gamma-synthase, encoded by RSP_2917.
- O-Acetyl-L-homoserine + L-Cysteine => L-Cystathionine + Acetate + H in the cytosol. cystathionine gamma-synthase, encoded by RSP_2917.
- O-Acetyl-L-homoserine + Selenocysteine <=> Selenocystathionine + Acetate + H in the cytosol. cystathionine gamma-synthase, encoded by RSP_2917.
- O-Acetyl-L-serine + Thiosulfate + Thioredoxin <=> L-Cysteine + Sulfite + Thioredoxindisulfide + Acetate + H in the cytosol. O-acetylhomoserine sulfhydrylase, encoded by RSP_4161 or RSP_2431.
- Mercaptopyruvate + Sulfite <=> Thiosulfate + Pyruvate in the cytosol. thiosulfate sulfurtransferase, rhodanese-like, encoded by RSP_0885.
- Betaine + L-Homocysteine => N,N-Dimethylglycine + L-Methionine in the cytosol. RXN1294, encoded by ?.
- L-Serine + Acetyl-CoA => O-Acetyl-L-serine + CoA in the cytosol. serine O-acetyltransferase, encoded by RSP_2481 or RSP_3060.
- O-Acetyl-L-serine + Hydrogensulfide => L-Cysteine + Acetate + H in the cytosol. cysteine synthase, encoded by RSP_1109 or RSP_2147.
- Succinyl-CoA + L-Homoserine => CoA + O-Succinyl-L-homoserine in the cytosol. homoserine O-succinyltransferase, encoded by RSP_0010.
- O-Succinyl-L-homoserine + H2O => 2-Oxobutanoate + Succinate + NH3 + H in the cytosol. cystathionine gamma-synthase, encoded by RSP_2917.
- Acetyl-CoA + L-Homoserine <=> CoA + O-Acetyl-L-homoserine in the cytosol. RXN1403, encoded by ?.
- O-Acetyl-L-homoserine + Hydrogensulfide => L-Homocysteine + Acetate + H in the cytosol. O-acetylhomoserine sulfhydrylase, encoded by RSP_4161 or RSP_2431 or RSP_2917.